Pathway figure: Metabolic reprogramming in cancer cells
Paper: Bi-directional metabolic reprogramming between cancer cells and T cells reshapes the anti-tumor immune response. Yajing Qiu, et al. PLoS Biol. 2025 Jul;23(7). PMC12316400, F1
Possible Homo sapiens genes, matched automatically to the figure's text: SCO2, TP53, TIGAR, F2, PDK1

Caption: Glucose metabolism involves both glycolysis and the mitochondrial tricarboxylic acid (TCA) cycle. Cancer cells preferentially adopt aerobic glycolysis, enabling rapid energy production and biosynthesis while contributing to immune evasion. To improve the effectiveness of immunotherapy, strategies to reprogram the tumor microenvironment (TME) are under investigation. Four key intervention points within the glycolytic pathway have been identified: targeting glucose uptake, inhibiting critical glycolytic enzymes, blocking lactate production and blocking lactate export. 3PG, 3-phosphoglyceric acid; ATP, adenosine triphosphate; CoA, coenzyme-A; F1,6 BP, fructose 1,6-bisphosphate; F6P, fructose 6-phosphate; F2,6 BP, fructose 2,6-bisphosphate; G6P, glucose 6-phosphate; α-KG, α-ketoglutarate; PDH, pyruvate dehydrogenase; PPP, pentose phosphate pathway. Figure created with BioRender, https://www.biorender.com
